Kinase: MAP3K11 (mitogen-activated protein kinase kinase kinase 11)
Organism: Homo sapiens
Source: PhosphoSitePlus kinase-substrate dataset
Notation: residue and position, then seven residues on each side, with modifiable residues in lower case

Substrates (7):
- PIN1 (peptidylprolyl cis/trans isomerase, NIMA-interacting 1): S138 QkPFEDAsFALrTGE in Rotamase (in vivo and in vitro)
- PAK1 (p21 (RAC1) activated kinase 1): S204 tKsVyTRsVIEPLPV (in vivo and in vitro); S133 DVLEFyNsKKtsNsQ (in vivo and in vitro)
- MAP3K11 (mitogen-activated protein kinase kinase kinase 11): T277 LAREWHKtTQMsAAG in PK_Tyr_Ser-Thr (in vitro); S281 WHKtTQMsAAGTYAW in PK_Tyr_Ser-Thr (in vitro)
- MAP2K3 (mitogen-activated protein kinase kinase 3): S218 IsGyLVDsVAKtMDA in Pkinase (in vivo); T222 LVDsVAKtMDAGCKP in Pkinase (in vivo)
- GLI1 (GLI family zinc finger 1): S1089 NMAVGNMsVLLRSLP (in vivo and in vitro); T394 HGPDAHVtKRHRGDG (in vivo and in vitro)
- PRKAA1 (protein kinase AMP-activated catalytic subunit alpha 1): T183 sDGEFLRtsCGsPNy in Pkinase (in vivo and in vitro)
- MAP2K4 (mitogen-activated protein kinase kinase 4): S257 ISGQLVDsIAKtRDA in Pkinase (in vivo and in vitro); T261 LVDsIAKtRDAGCRP in Pkinase (in vivo and in vitro)
